methyl jasmonate
Mus musculus, Comparative Toxicogenomics Database, MeSH C072239

Effects on cell and tissue processes:
- [Heroin affects steroid metabolic process] which results in decreased abundance of methyl jasmonate, in Liver (PMID 36502556)
